HutC regulon
Rhodococcus erythropolis PR4, RegPrecise 3

Biological process: Histidine utilization
Effector: cis-Urocanic acid
Regulator family: GntR/Others
Regulator locus tag: RER_51240
Regulog: HutC - Nocardiaceae
Regulator type: Transcription factor
Regulation mode: repressor
Size: 9 genes in 3 operons
Method: comparative genomics reconstruction; positions are relative to the first gene's start codon

Regulated operons:
- fadE15-nfa12310-nfa12320. Site: CAACTTGTCTATACAGGTTT at -174 (score 5.2). Genes: fadE15 (RER_51260): Butyryl-CoA dehydrogenase (EC 1.3.99.2); nfa12310 (RER_51270): CAIB/BAIF family protein; nfa12320 (RER_51280): Transcriptional regulator, IclR family.
- gdh-hutC. Site: AAACCTGTATAGACAAGTTG at 67 (score 5.2). Genes: gdh (RER_51250): NAD-specific glutamate dehydrogenase (EC 1.4.1.2), large form; hutC (RER_51240): Histidine utilization repressor, GntR family.
- COG1457-hutU-hutI-hutG. Site: ACGCCTGTATATACAGGCAT at -151 (score 6.1). Genes: COG1457 (RER_51330): Predicted histidine transporter, Purine-cytosine permease family; hutU (RER_51340): Urocanate hydratase (EC 4.2.1.49); hutI (RER_51350): Imidazolonepropionase (EC 3.5.2.7); hutG (RER_51360): Formiminoglutamase (EC 3.5.3.8).
